A KEGG ortholog group

Pathways:
Autophagy - yeast (map04138)
Endocytosis (map04144)
IgSF CAM signaling (map04517)
Cadherin signaling (map04519)
Tight junction (map04530)
Fc gamma R-mediated phagocytosis (map04666)
Regulation of actin cytoskeleton (map04810)
Bacterial invasion of epithelial cells (map05100)
Pathogenic Escherichia coli infection (map05130)
Shigellosis (map05131)
Salmonella infection (map05132)
Yersinia infection (map05135)

Diseases:
Combined immunodeficiency (H00093)

Functional classification:
KEGG Orthology (KO) > Brite Hierarchies > Protein families: genetic information processing > Membrane trafficking
KEGG Orthology (KO) > Brite Hierarchies > Protein families: signaling and cellular processes > Cytoskeleton proteins
Membrane trafficking > Others > Actin-binding proteins > Arp2/3 complex
Cytoskeleton proteins > Eukaryotic cytoskeleton proteins > Actin filaments / Microfilaments > Actin-binding proteins > Arp2/3 complex

The ortholog described above: actin related protein 2/3 complex, subunit 1A/1B
KEGG ortholog K05757
Symbol: ARPC1A_B

Genes in model organisms:
Homo sapiens (human): ARPC1B, ARPC1A
Mus musculus (house mouse): Arpc1b, Gm5637, Arpc1a
Drosophila melanogaster (fruit fly): Arpc1
Caenorhabditis elegans (nematode): arx-3
Saccharomyces cerevisiae (budding yeast): ARC40
Arabidopsis thaliana (thale cress): ARPC1A, ARPC1B
Rattus norvegicus (rat): Arpc1b, Arpc1a
Danio rerio (zebrafish): arpc1b, arpc1a, zgc:86896
Schizosaccharomyces pombe (fission yeast): arc1
Oryza sativa japonica (Japanese rice): 4331146

References:
Insall R et al. Dynamics of the Dictyostelium Arp2/3 complex in endocytosis, cytokinesis, and chemotaxis. Cell Motil Cytoskeleton 50:115-28 (2001) doi:10.1002/cm.10005
Molli PR et al. Arpc1b, a centrosomal protein, is both an activator and substrate of Aurora A. J Cell Biol 190:101-14 (2010) doi:10.1083/jcb.200908050
